SESN2: pathway-derived functional interactions
Reactome functional interaction network. Organism: Homo sapiens.

- SESN2 acts on [activation] ATP6V0B, ATP6V0C, ATP6V0D1, ATP6V0D2, ATP6V0E1, ATP6V0E2, ATP6V1A, ATP6V1B1, ATP6V1B2, ATP6V1C1, ATP6V1C2, ATP6V1D, ATP6V1E1, ATP6V1E2, ATP6V1F, ATP6V1G1, ATP6V1G2, ATP6V1G3, ATP6V1H, LAMTOR1, LAMTOR2, LAMTOR3, LAMTOR4, LAMTOR5, MLST8, MTOR, RHEB, RPTOR, RRAGA, RRAGB, RRAGC, RRAGD, TCIRG1.
- SESN2 acts on [catalysis, shared input] RPS27A, UBA52, UBB, UBC.
- SESN2 is acted on by [expression control] CEBPB.
- SESN2 is functionally linked, without direction, to [same complex, shared input] CUL3, KEAP1, MAP1LC3B, PRDX1, PRKAA1, PRKAA2, PRKAB1, PRKAB2, PRKAG1, PRKAG2, PRKAG3, RBX1, SQSTM1.
- SESN2 is functionally linked, without direction, to [same reaction] CASTOR1, CASTOR2, SAMTOR.
- SESN2 is inhibited by (-) [inhibition, same complex] DEPDC5, ITFG2, KICS2, KPTN, MIOS, NPRL2, NPRL3, SEC13, SEH1L, SZT2, WDR24, WDR59.